FAM201B (Homo sapiens): relations recorded in Comparative Toxicogenomics Database

FAM201B is affected by aristolochic acid A [PMID 33212167].